Organism: Sus scrofa (Pig)

Member: Sucrase-isomaltase, intestinal, gene SI, UniProt P56729, EC 3.2.1.48, 3.2.1.10
  D-maltose + H2O = alpha-D-glucose + D-glucose [RHEA:68796]
  sucrose + H2O = beta-D-fructose + alpha-D-glucose [RHEA:33795]
  Hydrolysis of (1->6)-alpha-D-glucosidic linkages in some oligosaccharides produced from starch and glycogen by alpha-amylase, and in isomaltose.
  isomaltose + H2O = alpha-D-glucose + D-glucose [RHEA:68864]
  Regulation: The glucose produced is able to inhibit SI activity both competitively, at the active site, and uncompetitively, via allosteric interactions.
  Location: Apical cell membrane; Single-pass type II membrane protein
  Evidence for the pathway: by similarity

Pathway: Carbohydrate degradation in Sus scrofa (Pig).
